Possible Homo sapiens genes, matched automatically to the figure's text: C3, SLC7A11, CPT1A, SHMT2, GCLC, PPARG, FAS, PARG
Possible Mus musculus genes, matched automatically to the figure's text: C3, Slc7a11, fa, Cpt1a, Myc, Shmt2, Gclc, Pparg, Fas, Os, Parg

Caption: A variety of factors control Tn cell survival and metabolic pathway engagement after T cell activation. After TCR stimulation, mTORC1 and c-Myc promote glucose and amino acid uptake by enhancing expression of Glut1 and CD98. Shortly after T cell activation, mitochondrial biogenesis is engaged by Pgc1α. Cells also augment acquisition of serine, which is metabolized by mitochondrial Shmt2, and upregulated Gclc expression and cystine uptake support glutathione synthesis. Glutathione limits the accumulation of ROS from complex III, thereby facilitating T cell activation. Calcium import leads to activation of NFAT and AMPK, the latter of which might limit mTOR activation to preserve Tm cell differentiation potential. During the first division, asymmetric inheritance of the glycolytic modulators mTOR and c-Myc leads to differential T cell fate for the two daughter cells. Activated AMPK limits ACC1 activity, and increased expression of Pparg leads to upregulated fatty acid import, thereby modulating fatty acid metabolism after activation. Abbreviations: ACC1, acetyl-CoA carboxylase 1; AICAR, 5-aminoimidazole-4-carboxamide-1-β-D-ribofuranosyl 5’-monophosphate; AMPK, adenosine monophosphate–activated protein kinase; FA, fatty acid; FAO, fatty acid oxidation; FAS, fatty acid synthesis; Gclc, glutamate-cysteine ligase catalytic subunit; mTORC1, mechanistic target of rapamycin complex 1; NFAT, nuclear factor of activated T cells; OXPHOS, oxidative phosphorylation; Pgc1a, peroxisome proliferator–activated receptor gamma coactivator 1 alpha; Pparg, peroxisome proliferator–activated receptor gamma; ROS, reactive oxygen species; S1P1, sphingosine 1-phosphate; Shmt2, serine hypoxymethyltransferase 2; TCA, tricarboxylic acid (cycle); TCRT cell receptor; Tm, memory T cell; Tn, naive T cell.
Paper: Unraveling the Complex Interplay Between T Cell Metabolism and Function. Ramon I. Klein Geltink, et al. Annu Rev Immunol. 2018 Apr 26;36:461-488. PMC6323527, F2
Pathway figure: Variety of factors control Tn cell survival and metabolic pathway engagement after T cell activation
